Data on one enzyme class from the literature (BRENDA) (part 24 of 24)

Enzyme: EC 2.7.11.24: mitogen-activated protein kinase.
Names used:
- p38alpha; Mammalia, Mus musculus, Homo sapiens [Edmunds 2004, Zhang 2008, Montalban 2010, Kumar 2013, Ma 2014, Beenstock 2014]
- p38alpha (isoform); Homo sapiens [Naidu 2016]
- p38alpha kinase; synthetic construct [Fernandes 2007]
- p38alpha MAP kinase; Mus musculus, Homo sapiens, Rattus norvegicus [Fitzgerald 2003, Bukhtiyarova 2004, Hynes 2008, Liu 2008a, Lumeras 2009]
- p38alpha MAPK; Mus musculus [Heinrichsdorff 2008]
- p38alpha mitogen activated protein kinase; Mus musculus [Peifer 2009]
- p38alpha mitogen-activated protein kinase; Homo sapiens, Rattus norvegicus [Zaman 2006, Liu 2008a, Kim 2008, Wurz 2010]
- P38alpha-MAPKAP kinase 2; Homo sapiens [ter Haar 2007]
- p38b1; Salmo salar [Hansen 2007]
- p38b2; Salmo salar [Hansen 2007]
- p38beta; Homo sapiens, Mammalia [Jiang 1996, Edmunds 2004, Beenstock 2014, Bardwell 2015]
- p38beta (isoform); Homo sapiens [Naidu 2016]
- p38delta; Homo sapiens, Rattus norvegicus [Hu 1999]
- p38delta (isoform); Homo sapiens [Naidu 2016]
- p38gamma; Mammalia, Homo sapiens [Edmunds 2004, Maisonneuve 2016]
- p38gamma (isoform); Homo sapiens [Naidu 2016]
- p38MAPK; Mammalia, Homo sapiens [Kamenecka 2009, da Costa 2010]
- p42; Homo sapiens [Ratner 2001]
- p44; Homo sapiens [Ratner 2001]
- p46MAPK; Zea mays [Ding 2009]
- p47-MBPK; Solanum lycopersicum [Ding 2018]
- p493F12 kinase; Homo sapiens, Mus musculus [Mohit 1995, Martin 1996]
- p97MAPK; Homo sapiens [Zhu 1994]
- pathogenicity MAP kinase 1; Pyricularia grisea [Xu 1996]
- PMEK1; Petunia x hybrida [Decroocq-Ferrant 1995]
- pmk-1; Caenorhabditis elegans [Andrusiak 2016]
- pmk-2; Caenorhabditis elegans [Andrusiak 2016]
- pmk-3; Caenorhabditis elegans [Andrusiak 2016]
- PMK1; Pyricularia grisea [Xu 1996]
- pp42/mitogen-activated protein kinase; Mus musculus [Payne 1991]
- Prkm1; Mus musculus [Bardwell 2015]
- receptor-linked ribosomal protein S6; eukaryota [Kemp 1991]
- salicylic acid-induced protein kinase; Nicotiana tabacum [Ge 2016]
- SAMK; Medicago sativa [Jonak 2004]
- SAPK; Rattus norvegicus, Mus musculus, Homo sapiens, Sus scrofa, Oryctolagus cuniculus, Canis lupus familiaris [Lee 2005, Ravingerova 2003]
- SAPK/JNK; Mus musculus [Kawasaki 2008]
- SAPK2a/p38; Homo sapiens [Bain 2003]
- SAPK2b/p38beta; Homo sapiens [Bain 2003]
- SAPK3/p38gamma; Homo sapiens [Bain 2003]
- SAPK4; Homo sapiens [Kumar 1997]
- SAPK4/p38delta; Homo sapiens [Bain 2003]
- SAPKalphaI/JNK2; Homo sapiens [Wilsbacher 2006]
- signal-regulated kinase 3; Homo sapiens [Meloche 1996, Zhu 1994]
- SIMK; Medicago sativa [Jonak 2004]
- SIPK; Nicotiana tabacum [Ge 2016]
- Slt2; Fusarium oxysporum f. sp. cubense [Ding 2015]
- SLT2 (MPK1) MAP kinase homolog; Saccharomyces cerevisiae [Mazzoni 1993, Torres 1991]
- Smk1p; Saccharomyces cerevisiae [Edmunds 2004]
- Spc1 kinase; Schizosaccharomyces pombe [Shiozaki 1996]
- Spm1; Schizosaccharomyces pombe [Zaitsevskaya-Carter 1997]
- sporulation-specific mitogen-activated protein kinase SMK1; Saccharomyces cerevisiae [Krisak 1994]
- stress-activated protein kinase; Rattus norvegicus [Lee 2005]
- stress-activated protein kinase JNK; Drosophila melanogaster [Adams 2000, Ramet 2002, Zeitlinger 1999, Riesgo-Escovar 1997, Sluss 1996]
- stress-activated protein kinase JNK1; Caenorhabditis elegans [Byrd 2001, Kawasaki 1999]
- stress-activated protein kinase-4; Homo sapiens [Goedert 1997]
- Sur-1 MAP kinase; Caenorhabditis elegans [Wu 1994]
- TIPK; Cucumis sativus [Shoresh 2006]
- TmkA; Trichoderma virens [Mukherjee 2003]
- UNC-16; Caenorhabditis elegans [Byrd 2001]
- ZmMAPK5; Zea mays [Ding 2009]

References:
[Adams 2000] Adams, M.D.; Celniker, S.E.; Holt, R.A.; Evans, C.A.; Gocayne, J.D.; et al. The genome sequence of Drosophila melanogaster (2000), Science, 287, 2185-2195.
[Kemp 1991] Kemp, B.E.; Pearson, R.B.; House, M. Pseudosubstrate-based peptide inhibitors (1991), Methods Enzymol., 201, 287-304.
[Hu 1999] Hu, M.C.; Wang, Y.P.; Mikhail, A.; Qiu, W.R.; Tan, T.H. Murine p38-delta mitogen-activated protein kinase, a developmentally regulated protein kinase that is activated by stress and proinflammatory cytokines (1999), J. Biol. Chem., 274, 7095-7102.
[Kumar 1997] Kumar, S.; McDonnell, P.C.; Gum, R.J.; Hand, A.T.; Lee, J.C.; Young, P.R. Novel homologues of CSBP/p38 MAP kinase: activation, substrate specificity and sensitivity to inhibition by pyridinyl imidazoles (1997), Biochem. Biophys. Res. Commun., 235, 533-538.
[Goedert 1997] Goedert, M.; Cuenda, A.; Craxton, M.; Jakes, R.; Cohen, P. Activation of the novel stress-activated protein kinase SAPK4 by cytokines and cellular stresses is mediated by SKK3 (MKK6); comparison of its substrate specificity with that of other SAP kinases (1997), EMBO J., 16, 3563-3571.
[Payne 1991] Payne, D.M.; Rossomando, A.J.; Martino, P.; Erickson, A.K.; Her, J.H.; Shabanowitz, J.; Hunt, D.F.; Weber, M.J.; Sturgill, T.W. Identification of the regulatory phosphorylation sites in pp42/mitogen-activated protein kinase (MAP kinase) (1991), EMBO J., 10, 885-892.
[Wu 1994] Wu, Y.; Han, M. Suppression of activated Let-60 ras protein defines a role of Caenorhabditis elegans Sur-1 MAP kinase in vulval differentiation (1994), Genes Dev., 8, 147-159.
[Krisak 1994] Krisak, L.; Strich, R.; Winters, R.S.; Hall, J.P.; Mallory, M.J.; Kreitzer, D.; Tuan, R.S.; Winter, E. SMK1, a developmentally regulated MAP kinase, is required for spore wall assembly in Saccharomyces cerevisiae (1994), Genes Dev., 8, 2151-2161.
[Mohit 1995] Mohit, A.A.; Martin, J.H.; Miller, C.A. P493F12 kinase: a novel MAP kinase expressed in a subset of neurons in the human nervous system (1995), Neuron, 14, 67-78.
[Ramet 2002] Ramet, M.; Lanot, R.; Zachary, D.; Manfruelli, P. JNK signaling pathway is required for efficient wound healing in Drosophila (2002), Dev. Biol., 241, 145-156.
[Zeitlinger 1999] Zeitlinger, J.; Bohmann, D. Thorax closure in Drosophila: involvement of Fos and the JNK pathway (1999), Development, 126, 3947-3956.
[Riesgo-Escovar 1997] Riesgo-Escovar, J.R.; Hafen, E. Drosophila Jun kinase regulates expression of decapentaplegic via the ETS-domain protein Aop and the AP-1 transcription factor DJun during dorsal closure (1997), Genes Dev., 11, 1717-1727.
[Sluss 1996] Sluss, H.K.; Han, Z.; Barrett, T.; Davis, R.J.; Ip, Y.T. A JNK signal transduction pathway that mediates morphogenesis and an immune response in Drosophila (1996), Genes Dev., 10, 2745-2758.
[Mazzoni 1993] Mazzoni, C.; Zarov, P.; Rambourg, A.; Mann, C. The SLT2 (MPK1) MAP kinase homolog is involved in polarized cell growth in Saccharomyces cerevisiae (1993), J. Cell. Biol., 123, 1821-1833.
[Torres 1991] Torres, L.; Martin, H.; Garcia-Saez, M.I.; Arroyo, J.; Molina, M.; Sanchez, M.; Nombela, C. A protein kinase gene complements the lytic phenotype of Saccharomyces cerevisiae lyt2 mutants (1991), Mol. Microbiol., 5, 2845-2854.
[Shiozaki 1996] Shiozaki, K.; Russell, P. Conjugation, meiosis, and the osmotic stress response are regulated by Spc1 kinase through Atf1 transcription factor in fission yeast (1996), Genes Dev., 10, 2276-2288.
[Jiang 1996] Jiang, Y.; Chen, C.; Li, Z.; Guo, W.; Gegner, J.A.; Lin, S.; Han, J. Characterization of the structure and function of a new mitogen-activated protein kinase (p38beta) (1996), J. Biol. Chem., 271, 17920-17926.
[Meloche 1996] Meloche, S.; Beatty, B.G.; Pellerin, J. Primary structure, expression and chromosomal locus of a human homolog of rat ERK3 (1996), Oncogene, 13, 1575-1579.
[Zhu 1994] Zhu, A.X.; Zhao, Y.; Moller, D.E.; Flier, J.S. Cloning and characterization of p97MAPK, a novel human homolog of rat ERK-3 (1994), Mol. Cell. Biol., 14, 8202-8211.
[Decroocq-Ferrant 1995] Decroocq-Ferrant, V.; Decroocq, S.; Van Went, J.; Schmidt, E.; Kreis, M. A homologue of the MAP/ERK family of protein kinase genes is expressed in vegetative and in female reproductive organs of Petunia hybrida (1995), Plant Mol. Biol., 27, 339-350.
[Martin 1996] Martin, J.H.; Mohit, A.A.; Miller, C.A. Developmental expression in the mouse nervous system of the p493F12 SAP kinase (1996), Brain Res. Mol. Brain Res., 35, 47-57.
[Byrd 2001] Byrd, D.T.; Kawasaki, M.; Walcoff, M.; Hisamoto, N.; Matsumoto, K.; Jin, Y. UNC-16, a JNK-signaling scaffold protein, regulates vesicle transport in C. elegans (2001), Neuron, 32, 787-800.
[Kawasaki 1999] Kawasaki, M.; Hisamoto, N.; Iino, Y.; Yamamoto, M.; Ninomiya-Tsuji, J.; Matsumoto, K. A Caenorhabditis elegans JNK signal transduction pathway regulates coordinated movement via type-D GABAergic motor neurons (1999), EMBO J., 18, 3604-3615.
[Xu 1996] Xu, J.R.; Hamer, J.E. MAP kinase and cAMP signaling regulate infection structure formation and pathogenic growth in the rice blast fungus Magnaporthe grisea (1996), Genes Dev., 10, 2696-2706.
[Zaitsevskaya-Carter 1997] Zaitsevskaya-Carter, T.; Cooper, J.A. Spm1, a stress-activated MAP kinase that regulates morphogenesis in S. pombe (1997), EMBO J., 16, 1318-1331.
[Bain 2003] Bain, J.; McLauchlan, H.; Elliott, M.; Cohen, P. The specificities of protein kinase inhibitors: an update (2003), Biochem. J., 371, 199-204.
[Ratner 2001] Ratner, A.J.; Bryan, R.; Weber, A.; Nguyen, S.; Barnes, D.; Pitt, A.; Gelber, S.; Cheung, A.; Prince, A. Cystic fibrosis pathogens activate Ca2+-dependent mitogen-activated protein kinases signaling pathways in airway epithelial cells (2001), J. Biol. Chem., 276, 19267-19275.
[Mukherjee 2003] Mukherjee, P.K.; Latha, J.; Hadar, R.; Horwitz, B.A. TmkA, a mitogen-activated protein kinase of Trichoderma virens, is involved in biocontrol properties and repression of conidiation in the dark (2003), Eukaryot. Cell, 2, 446-455.
[Lee 2005] Lee, J.Y.; Yu, B.P.; Chung, H.Y. Activation mechanisms of endothelial NF-kappaB, IKK, and MAP kinase by tert-butyl hydroperoxide (2005), Free Radic. Res., 39, 399-409.
[Edmunds 2004] Edmunds, J.W.; Mahadevan, L.C. MAP kinases as structural adaptors and enzymatic activators in transcription complexes (2004), J. Cell Sci., 117, 3715-3723.
[Ravingerova 2003] Ravingerova, T.; Barancik, M.; Strniskova, M. Mitogen-activated protein kinases: a new therapeutic target in cardiac pathology (2003), Mol. Cell. Biochem., 247, 127-138.
[Fitzgerald 2003] Fitzgerald, C.E.; Patel, S.B.; Becker, J.W.; Cameron, P.M.; Zaller, D.; Pikounis, V.B.; O'Keefe, S.J.; Scapin, G. Structural basis for p38alpha MAP kinase quinazolinone and pyridol-pyrimidine inhibitor specificity (2003), Nat. Struct. Biol., 10, 764-769.
[Jonak 2004] Jonak, C.; Nakagami, H.; Hirt, H. Heavy metal stress. Activation of distinct mitogen-activated protein kinase pathways by copper and cadmium (2004), Plant Physiol., 136, 3276-3283.
[Bukhtiyarova 2004] Bukhtiyarova, M.; Northrop, K.; Chai, X.; Casper, D.; Karpusas, M.; Springman, E. Improved expression, purification, and crystallization of p38alpha MAP kinase (2004), Protein Expr. Purif., 37, 154-161.
[Fernandes 2007] Fernandes, N.; Bailey, D.E.; Vanvranken, D.L.; Allbritton, N.L. Use of docking peptides to design modular substrates with high efficiency for mitogen-activated protein kinase extracellular signal-regulated kinase (2007), ACS Chem. Biol., 2, 665-673.
[Zaman 2006] Zaman, G.J.; van der Lee, M.M.; Kok, J.J.; Nelissen, R.L.; Loomans, E.E. Enzyme fragment complementation binding assay for p38alpha mitogen-activated protein kinase to study the binding kinetics of enzyme inhibitors (2006), Assay Drug Dev. Technol., 4, 411-420.
[Wilsbacher 2006] Wilsbacher, J.L.; Juang, Y.C.; Khokhlatchev, A.V.; Gallagher, E.; Binns, D.; Goldsmith, E.J.; Cobb, M.H. Characterization of mitogen-activated protein kinase (MAPK) dimers (2006), Biochemistry, 45, 13175-13182.
[ter Haar 2007] ter Haar, E.; Prabhakar, P.; Prabakhar, P.; Liu, X.; Lepre, C. Crystal structure of the p38 alpha-MAPKAP kinase 2 heterodimer (2007), J. Biol. Chem., 282, 9733-9739.
[Hansen 2007] Hansen, T.E.; Jorgensen, J.B. Cloning and characterisation of p38 MAP kinase from Atlantic salmon A kinase important for regulating salmon TNF-2 and IL-1beta expression (2007), Mol. Immunol., 44, 3137-3146.
[Shoresh 2006] Shoresh, M.; Gal-On, A.; Leibman, D.; Chet, I. Characterization of a mitogen-activated protein kinase gene from cucumber required for trichoderma-conferred plant resistance (2006), Plant Physiol., 142, 1169-1179.
[Kawasaki 2008] Kawasaki, T.; Choudhry, M.A.; Schwacha, M.G.; Fujimi, S.; Lederer, J.A.; Bland, K.I.; Chaudry, I.H. Trauma-hemorrhage inhibits splenic dendritic cell proinflammatory cytokine production via a mitogen-activated protein kinase process (2008), Am. J. Physiol. Cell Physiol., 294, C754-C764.
[Hynes 2008] Hynes, J.; Wu, H.; Pitt, S.; Shen, D.R.; Zhang, R.; Schieven, G.L.; Gillooly, K.M.; Shuster, D.J.; Taylor, T.L.; Yang, X.; McIntyre, K.W.; McKinnon, M.; Zhang, H.; Marathe, P.H.; Doweyko, A.M.; Kish, K.; Kiefer, S.E.; Sack, J.S.; Newitt, J.A.; Barrish, J.C.; Dodd, J.; Leftheris, K. The discovery of (R)-2-(sec-butylamino)-N-(2-methyl-5-(methylcarbamoyl)phenyl) thiazole-5-carboxamide (BMS-640994)-A potent and efficacious p38alpha MAP kinase inhibitor (2008), Bioorg. Med. Chem. Lett., 18, 1762-1767.
[Liu 2008a] Liu, C.; Lin, J.; Pitt, S.; Zhang, R.F.; Sack, J.S.; Kiefer, S.E.; Kish, K.; Doweyko, A.M.; Zhang, H.; Marathe, P.H.; Trzaskos, J.; Mckinnon, M.; Dodd, J.H.; Barrish, J.C.; Schieven, G.L.; Leftheris, K. Benzothiazole based inhibitors of p38alpha MAP kinase (2008), Bioorg. Med. Chem. Lett., 18, 1874-1879.
[Kim 2008] Kim, D.K.; Lim, J.H.; Lee, J.A.; Dewang, P.M. Synthesis and biological evaluation of trisubstituted imidazole derivatives as inhibitors of p38alpha mitogen-activated protein kinase (2008), Bioorg. Med. Chem. Lett., 18, 4006-4010.
[Heinrichsdorff 2008] Heinrichsdorff, J.; Luedde, T.; Perdiguero, E.; Nebreda, A.R.; Pasparakis, M. p38alpha MAPK inhibits JNK activation and collaborates with IkappaB kinase 2 to prevent endotoxin-induced liver failure (2008), EMBO Rep., 9, 1048-1054.
[Zhang 2008] Zhang, Y.Y.; Mei, Z.Q.; Wu, J.W.; Wang, Z.X. Enzymatic activity and substrate specificity of mitogen-activated protein kinase p38alpha in different phosphorylation states (2008), J. Biol. Chem., 283, 26591-26601.
[Wurz 2010] Wurz, R.P.; Pettus, L.H.; Henkle, B.; Sherman, L.; Plant, M.; Miner, K.; McBride, H.J.; Wong, L.M.; Saris, C.J.; Lee, M.R.; Chmait, S.; Mohr, C.; Hsieh, F.; Tasker, A.S. Part 2: Structure-activity relationship (SAR) investigations of fused pyrazoles as potent, selective and orally available inhibitors of p38alpha mitogen-activated protein kinase (2010), Bioorg. Med. Chem. Lett., 20, 1680-1684.
[Montalban 2010] Montalban, A.G.; Boman, E.; Chang, C.D.; Ceide, S.C.; Dahl, R.; Dalesandro, D.; Delaet, N.G.; Erb, E.; Ernst, J.; Gibbs, A.; Kahl, J.; Kessler, L.; Lundstroem, J.; Miller, S.; Nakanishi, H.; Roberts, E.; Saiah, E.; Sullivan, R.; Wang, Z.; Larson, C.J. KR-003048, a potent, orally active inhibitor of p38 mitogen-activated protein kinase (2010), Eur. J. Pharmacol., 632, 93-102.
[Kamenecka 2009] Kamenecka, T.; Habel, J.; Duckett, D.; Chen, W.; Ling, Y.Y.; Frackowiak, B.; Jiang, R.; Shin, Y.; Song, X.; LoGrasso, P. Structure-activity relationships and X-ray structures describing the selectivity of aminopyrazole inhibitors for c-Jun N-terminal kinase 3 (JNK3) over p38 (2009), J. Biol. Chem., 284, 12853-12861.
[Lumeras 2009] Lumeras, W.; Caturla, F.; Vidal, L.; Esteve, C.; Balague, C.; Orellana, A.; Dominguez, M.; Roca, R.; Huerta, J.M.; Godessart, N.; Vidal, B. Design, synthesis, and structure-activity relationships of aminopyridine N-oxides, a novel scaffold for the potent and selective inhibition of p38 mitogen activated protein kinase (2009), J. Med. Chem., 52, 5531-5545.
[Peifer 2009] Peifer, C.; Abadleh, M.; Bischof, J.; Hauser, D.; Schattel, V.; Hirner, H.; Knippschild, U.; Laufer, S. 3,4-Diaryl-isoxazoles and -imidazoles as potent dual inhibitors of p38alpha mitogen activated protein kinase and casein kinase 1delta (2009), J. Med. Chem., 52, 7618-7630.
[da Costa 2010] da Costa, S.V.; Roela, R.A.; Junqueira, M.S.; Arantes, C.; Brentani, M.M. The role of p38 mitogen-activated protein kinase in serum-induced leukemia inhibitory factor secretion by bone marrow stromal cells from pediatric myelodysplastic syndromes (2010), Leuk. Res., 34, 507-512.
[Ding 2009] Ding, H.; Zhang, A.; Wang, J.; Lu, R.; Zhang, H.; Zhang, J.; Jiang, M. Identity of an ABA-activated 46 kDa mitogen-activated protein kinase from Zea mays leaves: partial purification, identification and characterization (2009), Planta, 230, 239-251.
[Kumar 2013] Kumar, G.; Zettl, H.; Page, R.; Peti, W. Structural basis for the regulation of the mitogen-activated protein (MAP) kinase p38alpha by the dual specificity phosphatase 16 MAP kinase binding domain in solution (2013), J. Biol. Chem., 288, 28347-28356.
[Ma 2014] Ma, B.; Wells, A. The mitogen-activated protein (MAP) kinases p38 and extracellular signal-regulated kinase (ERK) are involved in hepatocyte-mediated phenotypic switching in prostate cancer cells (2014), J. Biol. Chem., 289, 11153-11161.
[Beenstock 2014] Beenstock, J.; Ben-Yehuda, S.; Melamed, D.; Admon, A.; Livnah, O.; Ahn, N.; Engelberg, D. The p38beta mitogen-activated protein kinase possesses an intrinsic autophosphorylation activity, generated by a short region composed of the alpha-G helix and MAPK insert (2014), J. Biol. Chem., 289, 23546-23556.
[Bardwell 2015] Bardwell, A.J.; Bardwell, L. Two hydrophobic residues can determine the specificity of mitogen-activated protein kinase docking interactions (2015), J. Biol. Chem., 290, 26661-26674.
[Maisonneuve 2016] Maisonneuve, P.; Caillet-Saguy, C.; Vaney, M.; Bibi-Zainab, E.; Sawyer, K.; Raynal, B.; Haouz, A.; Delepierre, M.; Lafon, M.; Cordier, F.; Wolff, N. Molecular basis of the interaction of the human protein tyrosine phosphatase non-receptor type 4 (PTPN4) with the mitogen-activated protein kinase p38gamma (2016), J. Biol. Chem., 291, 16699-16708.
[Andrusiak 2016] Andrusiak, M.G.; Jin, Y. Context specificity of stress-activated mitogen-activated protein (MAP) kinase signaling: the story as told by Caenorhabditis elegans (2016), J. Biol. Chem., 291, 7796-7804.
[Ding 2015] Ding, Z.; Li, M.; Sun, F.; Xi, P.; Sun, L.; Zhang, L.; Jiang, Z. Mitogen-activated protein kinases are associated with the regulation of physiological traits and virulence in Fusarium oxysporum f. sp. cubense (2015), PLoS ONE, 10, e0122634.
[Ge 2016] Ge, Y.; Xiang, Q.; Wagner, C.; Zhang, D.; Xie, Z.; Staehelin, C. The type 3 effector NopL of Sinorhizobium sp. strain NGR234 is a mitogen-activated protein kinase substrate (2016), J. Exp. Bot., 67, 2483-2494 .
[Naidu 2016] Naidu, S.; Sutherland, C.; Zhang, Y.; Risco, A.; de la Vega, L.; Caunt, C.; Hastie, C.; Lamont, D.; Torrente, L.; Chowdhry, S.; Benjamin, I.; Keyse, S.; Cuenda, A.; Dinkova-Kostovaa, A. Heat shock factor 1 is a substrate for p38 mitogen-activated protein kinases (2016), Mol. Cell. Biol., 36, 2403-2417 .
[Ding 2018] Ding, H.; He, J.; Wu, Y.; Wu, X.; Ge, C.; Wang, Y.; Zhong, S.; Peiter, E.; Liang, J.; Xu, W. The tomato mitogen-activated protein kinase SlMPK1 is as a negative regulator of the high-temperature stress response (2018), Plant Physiol., 177, 633-651 .